TCERG1: innate immunity interactions
Curated in InnateDB. Organism: Homo sapiens.

- EGR1 interacts with TCERG1 (physical association; TCERG1 dna). chromatin immunoprecipitation array, monocyte, peripheral blood, PMID 19374776